# C10-C20 isoprenoid biosynthesis, bacteria
KEGG module M00364
Type: Pathway module

Reaction steps:
1. Dimethylallyl diphosphate + Isopentenyl diphosphate => Geranyl diphosphate. Dimethylallyl diphosphate + Isopentenyl diphosphate <=> Diphosphate + Geranyl diphosphate (R01658, EC 2.5.1.1); catalysed by farnesyl diphosphate synthase (ispA, K00795), geranylgeranyl diphosphate synthase, type I (idsA, K13787), geranylgeranyl diphosphate synthase, type II (GGPS, K13789). Genes: Arabidopsis GGPS6, AT2G18620, GGPS4, GGPS2, AT3G14510, AT3G14530, GGPS3, AT3G20160, AT3G29430, AT3G32040, GGPS1, GGR; E. coli ispA.
2. Geranyl diphosphate + Isopentenyl diphosphate => trans,trans-Farnesyl diphosphate. Geranyl diphosphate + Isopentenyl diphosphate <=> Diphosphate + trans,trans-Farnesyl diphosphate (R02003, EC 2.5.1.10); catalysed by farnesyl diphosphate synthase (ispA, K00795), geranylgeranyl diphosphate synthase, type I (idsA, K13787), geranylgeranyl diphosphate synthase, type II (GGPS, K13789). Genes: Arabidopsis GGPS6, AT2G18620, GGPS4, GGPS2, AT3G14510, AT3G14530, GGPS3, AT3G20160, AT3G29430, AT3G32040, GGPS1, GGR; E. coli ispA.
3. trans,trans-Farnesyl diphosphate + Isopentenyl diphosphate => Geranylgeranyl diphosphate. trans,trans-Farnesyl diphosphate + Isopentenyl diphosphate <=> Diphosphate + Geranylgeranyl diphosphate (R02061, EC 2.5.1.29); catalysed by geranylgeranyl diphosphate synthase, type I (idsA, K13787), geranylgeranyl diphosphate synthase, type II (GGPS, K13789). Genes: Arabidopsis GGPS6, AT2G18620, GGPS4, GGPS2, AT3G14510, AT3G14530, GGPS3, AT3G20160, AT3G29430, AT3G32040, GGPS1, GGR.

Required orthologs, block by block:
1. isopentenyl-diphosphate Delta-isomerase (idi, IDI, K01823)
2. farnesyl diphosphate synthase (ispA, K00795) or geranylgeranyl diphosphate synthase, type II (GGPS, K13789) or geranylgeranyl diphosphate synthase, type I (idsA, K13787)

Logical definition:
K01823 (K00795,K13789,K13787)

Pathways:
  Terpenoid backbone biosynthesis (map00900)
  Metabolic pathways (map01100)
  Biosynthesis of secondary metabolites (map01110)
